MNXR205031: reaction in the MetaNetX namespace

Reaction: 4-amino-5-hydroxymethyl-2-methylpyrimidine (MNXM1104899) + ATP (MNXM3) = 4-Amino-2-methyl-5-phosphomethylpyrimidine (MNXM1560284) + H(+) (MNXM1) + ADP (MNXM40333)
Mass and charge balanced.
Compounds:
- 4-amino-5-hydroxymethyl-2-methylpyrimidine (MNXM1104899; chebi:16892), C6H9N3O, charge 0, SMILES CC1=NC(N)=C(CO)C=N1
- ATP (MNXM3; chebi:30616), C10H12N5O13P3, charge -4, SMILES NC1=NC=NC2=C1N=CN2[C@@H]1O[C@H](COP(=O)([O-])OP(=O)([O-])OP(=O)([O-])[O-])[C@@H](O)[C@H]1O
- 4-Amino-2-methyl-5-phosphomethylpyrimidine (MNXM1560284; vmhM:4ampm), C6H8N3O4P, charge -2, SMILES [H]/N=C1\[N-]C(C)=NC=C1COP(=O)([O-])O
- H(+) (MNXM1; mnx:PROTON), H, charge 1, SMILES [H+]
- ADP (MNXM40333; chebi:456216), C10H12N5O10P2, charge -3, SMILES NC1=NC=NC2=C1N=CN2[C@@H]1O[C@H](COP(=O)([O-])OP(=O)([O-])[O-])[C@@H](O)[C@H]1O

The same reaction in each source database:
- VMH HMPK1: ATP + 4-Amino-5-hydroxymethyl-2-methylpyrimidine => h + ADP + 4-Amino-2-methyl-5-phosphomethylpyrimidine
